Pathway figure: Ezrin-radixin-moesin proteins are regulated by Akt-GSK3B signaling in the rat nucleus accumbens core
Paper: Ezrin-radixin-moesin proteins are regulated by Akt-GSK3β signaling in the rat nucleus accumbens core. Wha Young Kim, et al. Korean J Physiol Pharmacol. 2020 Jan;24(1):121-126. PMC6940492, F3
Automatic matches of the figure's words to Homo sapiens gene names (unchecked): PI3, AKT2, AKT3, AKT1, GSK3B, ETV5

Caption: (Left) GSK3β is normally inactive when phosphorylated, for example, by its upstream effector, Akt, while ERM is active contributing to the maintenance of cell structures. (Middle) When LY294002 is present, as Akt becomes inactive, so does GSK3β active by less chance of phosphorylation. Interestingly, ERM also becomes inactive correspondingly. (Right) With S9 peptide entered, Akt is now competing with S9 against its phosphorylation site of GSK3β, so there is more chance that active (un-phosphorylated) form of GSK3β exists. Again with S9, ERM becomes inactive correspondingly, suggesting that it is under the regulation of Akt and GSK3β.
